dTDP-beta-L-evernitrose (cpd34478) in ModelSEED biochemistry

formula C18H27N3O15P2, charge -2, mass 587.37; SMILES CO[C@H]1[C@H](C)O[C@H](OP(=O)([O-])OP(=O)([O-])OC[C@H]2O[C@@H](n3cc(C)c(=O)[nH]c3=O)C[C@@H]2O)C[C@]1(C)[N+](=O)[O-]; InChIKey UOKMGZNPGFVBLH-JGQKHYKVSA-L

Synonyms: dTDP-2,3,6-trideoxy-3-C-methyl-4-O-methyl-3-nitro-beta-L-arabino-hexopyranose

MetaCyc CPD-16419; ChEBI 77141

Formed in:
- O2 + Donor-H2 + dTDP-2,3,6-trideoxy-3-C-methyl-4-O-methyl-3-nitroso-beta-L-arabino-hexopyranose <=> H2O + Acceptor + dTDP-beta-L-evernitrose (rxn43498)
- O2 + 2 H+ + Donor-H2 + dTDP-2,3,6-trideoxy-3-C-methyl-4-O-methyl-3-nitroso-beta-L-arabino-hexopyranose <=> H2O + Sulfur-Acceptors + dTDP-beta-L-evernitrose (rxn51201)